NGF Signaling Interacts With the Hippo/YAP Pathway to Regulate Cervical Cancer Progression
NGF Signaling Interacts With the Hippo/YAP Pathway to Regulate Cervical Cancer Progression. Lijun Wang, et al. Front Oncol. 2021;11:688794. PMC8552705, F6

Schematic presentation of NGF-induced regulation of YAP function.
